8-Hydroxy-2-(di-n-propylamino)tetralin
Macaca mulatta, Comparative Toxicogenomics Database, MeSH D017371

Interactions in context:
- 8-Hydroxy-2-(di-n-propylamino)tetralin binds to and results in increased activity of HTR1A protein (PMID 27289270)

Effects on cell and tissue processes:
- 8-Hydroxy-2-(di-n-propylamino)tetralin inhibits the reaction [Rimonabant results in increased associative learning] (PMID 27289270)
- 8-Hydroxy-2-(di-n-propylamino)tetralin promotes the reaction [Dronabinol results in increased associative learning] (PMID 27289270)
